PF-04254644
Rattus norvegicus, Comparative Toxicogenomics Database, MeSH C551178

PF-04254644 results in increased expression of mRNA:
- Akip1, Akr1c14, Ca5b, Ccrl2, Cebpb, Chtf8, Crem, Csnk2a1, Cyp1a1, Dbp, Ddit4, Dusp1, Dyrk3, Fam117b, Fhl1, Fmo2, Fos, Gadd45g, Hs3st5, Kcna5, Msi2, Myh6, Nap1l5, Nr1d2, Nr4a1, Nr4a2, Per2, Postn, RT1-S3, Sik1, Slfn3, Spta1, Sult1a1, Thbs4, Timp3, Timp4, Ttc39b (PMID 22936366)

PF-04254644 results in decreased expression of mRNA:
- Ago2, Bmal1, Eif4ebp2, Mt1a, Nr1d1, Rcan1, Rrm2, Slc41a3, Stk17b, Svil, Wfdc21 (PMID 22936366)

PF-04254644 affects the expression of mRNA:
- Cyp26b1 (PMID 22936366)

PF-04254644 affects the expression of protein:
- Pde3b (PMID 22936366)

Effects on cell and tissue processes:
- PF-04254644 affects calcium ion homeostasis, in Myocytes, Cardiac, Cell Line (PMID 22936366)
